Reaction: NADH + O2 + hexadecenoate = hexadecadienoate + NAD(+) + 2 H2O
Not balanced or not checked.
Compounds:
- NADH (MNXM10; chebi:57945), C21H27N7O14P2, charge -2, SMILES NC(=O)C1=CN([C@@H]2O[C@H](COP(=O)([O-])OP(=O)([O-])OC[C@H]3O[C@@H](N4C=NC5=C4N=CN=C5N)[C@H](O)[C@@H]3O)[C@@H](O)[C@H]2O)C=CC1
- O2 (MNXM735438; chebi:15379), O2, charge 0, SMILES O=O
- hexadecenoate (MNXM900; seedM:cpd15237)
- hexadecadienoate (MNXM156531; chebi:78096), CO2*, charge -1, SMILES [*]C(=O)[O-]
- NAD(+) (MNXM8; chebi:57540), C21H26N7O14P2, charge -1, SMILES NC(=O)C1=CC=C[N+]([C@@H]2O[C@H](COP(=O)([O-])OP(=O)([O-])OC[C@H]3O[C@@H](N4C=NC5=C4N=CN=C5N)[C@H](O)[C@@H]3O)[C@@H](O)[C@H]2O)=C1
- H2O (WATER; mnx:WATER), H2O, charge 0, SMILES [H]O[H]

The same reaction in each source database:
- ModelSEED: NADH + O2 + H+ + hexadecenoate = 2 H2O + NAD + Hexadecadienoic Acid

Names: (16:2) Desaturase; JM_Cre_184
EC numbers: 1.14.99.-
Source identifiers: ModelSEED rxn33902
MetaNetX MNXR180414
